Yilmaz2016 - Genome scale metabolic model - Caenorhabditis elegans (iCEL1273) (BioModels MODEL1604210000): Arginine and proline metabolism
Organism: Caenorhabditis elegans
27 reactions and 28 genes.

reaction | equation | compartment | EC | gene rule | PMID
RM00667: L-Ornithine:2-oxo-acid aminotransferase | 2-Oxoglutarate + Ornithine <-> L-Glutamate + L-Glutamate 5-semialdehyde | mitochondria | - | oatr-1 | -
RM00239: ATP:L-glutamate 5-phosphotransferase | ATP + L-Glutamate -> ADP + L-Glutamate 5-phosphate | mitochondria | - | alh-13 | -
RM03313: L-glutamate-5-semialdehyde:NADP+ 5-oxidoreductase (phosphorylating) | L-Glutamate 5-phosphate + H+ + NADPH -> L-Glutamate 5-semialdehyde + NADP+ + Phosphate | mitochondria | - | alh-13 | -
RMC0015: L-glutamate 5-semialdehyde dehydratase, mitochondrial | L-Glutamate 5-semialdehyde <-> 1-Pyrroline-5-carboxylate + H+ + H2O | mitochondria | - | - | -
RM01248: L-Proline:NAD+ 5-oxidoreductase | 1-Pyrroline-5-carboxylate + 2 H+ + NADH <-> NAD+ + L-Proline | mitochondria | - | pycr-1 | -
RM01253: L-proline:(acceptor) oxidoreductase | FAD + L-Proline -> 1-Pyrroline-5-carboxylate + FADH2 + H+ | mitochondria | - | prdh-1 | -
RM01251: L-Proline:NADP+ 5-oxidoreductase | 1-Pyrroline-5-carboxylate + 2 H+ + NADPH -> NADP+ + L-Proline | mitochondria | - | pycr-1 | -
RM00245: L-Glutamate 5-semialdehyde:NAD+ oxidoreductase | L-Glutamate 5-semialdehyde + H2O + NAD+ -> L-Glutamate + 2 H+ + NADH | mitochondria | - | alh-6 | -
RC01248: L-Proline:NAD+ 5-oxidoreductase | 1-Pyrroline-5-carboxylate + 2 H+ + NADH <-> NAD+ + L-Proline | cytosol | - | pycr-4 | -
RC01252: L-Proline,2-oxoglutarate:oxygen oxidoreductase (4-hydroxylating) | 2-Oxoglutarate + O2 + L-Proline -> trans-4-Hydroxy-L-proline + CO2 + Succinate | cytosol | - | C14E2.4 or Y43F8B.19 or dpy-18 or phy-2 or phy-3 or phy-4 | -
RC03291: trans-4-Hydroxy-L-proline:NAD+ 5-oxidoreductase | trans-4-Hydroxy-L-proline + NAD+ <-> L-1-Pyrroline-3-hydroxy-5-carboxylate + 2 H+ + NADH | cytosol | - | pycr-4 | -
RC03293: trans-4-Hydroxy-L-proline:NADP+ 5-oxidoreductase | trans-4-Hydroxy-L-proline + NADP+ <-> L-1-Pyrroline-3-hydroxy-5-carboxylate + 2 H+ + NADPH | cytosol | - | pycr-4 | -
RM03291: trans-4-Hydroxy-L-proline:NAD+ 5-oxidoreductase | trans-4-Hydroxy-L-proline + NAD+ <-> L-1-Pyrroline-3-hydroxy-5-carboxylate + 2 H+ + NADH | mitochondria | - | pycr-1 | -
RM04444: L-1-Pyrroline-3-hydroxy-5-carboxylate:NAD+ oxidoreductase | L-1-Pyrroline-3-hydroxy-5-carboxylate + 2 H2O + NAD+ -> L-erythro-4-Hydroxyglutamate + H+ + NADH | mitochondria | - | alh-6 | -
RM05051: L-erythro-4-Hydroxyglutamate:NAD+ oxidoreductase | L-4-Hydroxyglutamate semialdehyde + H2O + NAD+ <-> L-erythro-4-Hydroxyglutamate + 2 H+ + NADH | mitochondria | - | alh-6 | -
RM05052: L-erythro-4-hydroxyglutamate:2-oxoglutarate aminotransferase | 2-Oxoglutarate + L-erythro-4-Hydroxyglutamate -> 4-Hydroxy-2-oxoglutarate + L-Glutamate | mitochondria | - | got-2.1 or got-2.2 | -
RM04445: L-1-Pyrroline-3-hydroxy-5-carboxylate:NADP+ oxidoreductase | L-1-Pyrroline-3-hydroxy-5-carboxylate + 2 H2O + NADP+ -> L-erythro-4-Hydroxyglutamate + H+ + NADPH | mitochondria | - | alh-6 | -
RM03293: trans-4-Hydroxy-L-proline:NADP+ 5-oxidoreductase | trans-4-Hydroxy-L-proline + NADP+ <-> L-1-Pyrroline-3-hydroxy-5-carboxylate + 2 H+ + NADPH | mitochondria | - | pycr-1 | -
RMC0016: L-1-Pyrroline-3-hydroxy-5-carboxylate spontaneous conversion to L-4-Hydroxyglutamate semialdehyde, mitochondrial | L-1-Pyrroline-3-hydroxy-5-carboxylate + H+ + H2O <-> L-4-Hydroxyglutamate semialdehyde | mitochondria | - | - | -
RC05052: L-erythro-4-hydroxyglutamate:2-oxoglutarate aminotransferase | 2-Oxoglutarate + L-erythro-4-Hydroxyglutamate -> 4-Hydroxy-2-oxoglutarate + L-Glutamate | cytosol | - | got-1.1 or got-1.2 or got-1.3 | -
RC00669: N2-Acetyl-L-ornithine amidohydrolase | N2-Acetyl-L-ornithine + H2O <-> Acetate + Ornithine | cytosol | - | (C06A6.4 or C10C5.3 or C10C5.5) or C44E12.1 | -
RC00670: L-ornithine carboxy-lyase (putrescine-forming) | H+ + Ornithine -> CO2 + Putrescine | cytosol | - | azin-1 or odc-1 | -
RC01154: acetyl-CoA:putrescine N-acetyltransferase | Acetyl-CoA + Putrescine -> CoA + N-Acetylputrescine + H+ | cytosol | - | D2023.4 | -
RC04025: N-Acetylputrescine:oxygen oxidoreductase (deaminating) (flavin-containing) | N-Acetylputrescine + H2O + O2 -> N4-Acetylaminobutanal + Ammonium + Hydrogen peroxide | cytosol | - | amx-2 | -
RC05050: N4-Acetylaminobutanal:NAD+ oxidoreductase | N4-Acetylaminobutanal + NAD+ + H2O -> 4-Acetamidobutanoate + NADH + 2 H+ | cytosol | - | (alh-2 or alh-4) or alh-12 | -
RC01987: 4-acetamidobutanoate amidohydrolase | 4-Acetamidobutanoate + H2O -> 4-Aminobutanoate + Acetate | cytosol | - | unknown gene | -
RC01251: L-Proline:NADP+ 5-oxidoreductase | 1-Pyrroline-5-carboxylate + 2 H+ + NADPH -> NADP+ + L-Proline | cytosol | - | pycr-4 | -